Reaction catalysed:
- a 2-acyl-sn-glycero-3-phosphocholine + an acyl-CoA = a 1,2-diacyl-sn-glycero-3-phosphocholine + CoA
Rhea reactions: a 2-acyl-sn-glycero-3-phosphocholine + an acyl-CoA = a 1,2-diacyl-sn-glycero-3-phosphocholine + CoA (RHEA:10332)

Swiss-Prot proteins (2 in 2 organisms):
- Homo sapiens (Human): LPGAT1 (Q92604)
- Mus musculus (Mouse): Lpgat1 (Q91YX5)

This is EC 2.3.1.62, 2-acylglycerophosphocholine O-acyltransferase.
Class: Transferases (EC 2.-.-.-) > Acyltransferases (EC 2.3.-.-) > Transferring groups other than amino-acyl groups (EC 2.3.1.-)
